Organism: Pseudomonas fluorescens (strain SBW25)

Sub-pathway: 5-amino-1-(5-phospho-D-ribosyl)imidazole-4-carboxamide from 5-amino-1-(5-phospho-D-ribosyl)imidazole-4-carboxylate
Step 1 of 2: Phosphoribosylaminoimidazole-succinocarboxamide synthase, gene purC (PFLU_1480), UniProt C3KED7, EC 6.3.2.6
  5-amino-1-(5-phospho-D-ribosyl)imidazole-4-carboxylate + L-aspartate + ATP = (2S)-2-[5-amino-1-(5-phospho-beta-D-ribosyl)imidazole-4-carboxamido]succinate + ADP + phosphate + 2 H(+) [RHEA:22628]
  Evidence for the pathway: by sequence model

Sub-pathway: 5-formamido-1-(5-phospho-D-ribosyl)imidazole-4-carboxamide from 5-amino-1-(5-phospho-D-ribosyl)imidazole-4-carboxamide (10-formyl THF route)
Step 1 of 1: Bifunctional purine biosynthesis protein PurH, gene purH (PFLU_0612), UniProt C3K6E0, EC 2.1.2.3, 3.5.4.10
  (6R)-10-formyltetrahydrofolate + 5-amino-1-(5-phospho-beta-D-ribosyl)imidazole-4-carboxamide = 5-formamido-1-(5-phospho-D-ribosyl)imidazole-4-carboxamide + (6S)-5,6,7,8-tetrahydrofolate [RHEA:22192]
  IMP + H2O = 5-formamido-1-(5-phospho-D-ribosyl)imidazole-4-carboxamide [RHEA:18445]
  Evidence for the pathway: by sequence model

Sub-pathway: IMP from 5-formamido-1-(5-phospho-D-ribosyl)imidazole-4-carboxamide
Step 1 of 1: Bifunctional purine biosynthesis protein PurH, gene purH (PFLU_0612), UniProt C3K6E0, EC 2.1.2.3, 3.5.4.10
  (6R)-10-formyltetrahydrofolate + 5-amino-1-(5-phospho-beta-D-ribosyl)imidazole-4-carboxamide = 5-formamido-1-(5-phospho-D-ribosyl)imidazole-4-carboxamide + (6S)-5,6,7,8-tetrahydrofolate [RHEA:22192]
  IMP + H2O = 5-formamido-1-(5-phospho-D-ribosyl)imidazole-4-carboxamide [RHEA:18445]
  Evidence for the pathway: by sequence model

Sub-pathway: N(2)-formyl-N(1)-(5-phospho-D-ribosyl)glycinamide from N(1)-(5-phospho-D-ribosyl)glycinamide (formate route)
Step 1 of 1: Formate-dependent phosphoribosylglycinamide formyltransferase, gene purT (PFLU_5017), UniProt C3K1H6, EC 6.3.1.21
  N(1)-(5-phospho-beta-D-ribosyl)glycinamide + formate + ATP => N(2)-formyl-N(1)-(5-phospho-beta-D-ribosyl)glycinamide + ADP + phosphate + H(+) [RHEA:24829]
  Function: Involved in the de novo purine biosynthesis. Catalyzes the transfer of formate to 5-phospho-ribosyl-glycinamide (GAR), producing 5-phospho-ribosyl-N-formylglycinamide (FGAR). Formate is provided by PurU via hydrolysis of 10-formyl-tetrahydrofolate.
  Evidence for the pathway: by sequence model

Sub-pathway: 5-amino-1-(5-phospho-D-ribosyl)imidazole from N(2)-formyl-N(1)-(5-phospho-D-ribosyl)glycinamide
Step 2 of 2: Phosphoribosylformylglycinamidine cyclo-ligase, gene purM (PFLU_4499), UniProt C3K102, EC 6.3.3.1
  2-formamido-N(1)-(5-O-phospho-beta-D-ribosyl)acetamidine + ATP = 5-amino-1-(5-phospho-beta-D-ribosyl)imidazole + ADP + phosphate + H(+) [RHEA:23032]
  Location: Cytoplasm
  Evidence for the pathway: by sequence model

Pathway: IMP biosynthesis via de novo pathway (purine metabolism) in Pseudomonas fluorescens (strain SBW25).
